Organism: Drosophila melanogaster (Fruit fly)

Member: Elongation factor G, mitochondrial, gene mEFG1, UniProt Q9VM33
  Location: Mitochondrion
  Function: Mitochondrial GTPase that catalyzes the GTP-dependent ribosomal translocation step during translation elongation. During this step, the ribosome changes from the pre-translocational (PRE) to the post-translocational (POST) state as the newly formed A-site-bound peptidyl-tRNA and P-site-bound deacylated tRNA move to the P and E sites, respectively. Catalyzes the coordinated movement of the two tRNA molecules, the mRNA and conformational changes in the ribosome (By similarity). Essential during development as it acts as a retrograde signal from mitochondria to the nucleus to slow down cell proliferation if mitochondrial energy output is low.
  Evidence for the pathway: by sequence model

Pathway: polypeptide chain elongation (protein biosynthesis) in Drosophila melanogaster (Fruit fly).
